Equation: 2-hydroxy-2-methylpropanenitrile + UDP-alpha-D-glucose = linamarin + UDP + H(+)
Left side:
- 2-hydroxy-2-methylpropanenitrile: CHEBI:15348; formula C4H7NO, charge 0; SMILES CC(C)(O)C#N
- UDP-alpha-D-glucose [UDP-α-D-glucose(2−)]: CHEBI:58885; formula C15H22N2O17P2, charge -2; SMILES O=c1ccn([C@@H]2O[C@H](COP(=O)([O-])OP(=O)([O-])O[C@H]3O[C@H](CO)[C@@H](O)[C@H](O)[C@H]3O)[C@@H](O)[C@H]2O)c(=O)[nH]1
Right side:
- linamarin: CHEBI:16441; formula C10H17NO6, charge 0; SMILES CC(C)(C#N)O[C@@H]1O[C@H](CO)[C@@H](O)[C@H](O)[C@H]1O
- UDP [UDP(3−)]: CHEBI:58223; formula C9H11N2O12P2, charge -3; SMILES O=c1ccn([C@@H]2O[C@H](COP(=O)([O-])OP(=O)([O-])[O-])[C@@H](O)[C@H]2O)c(=O)[nH]1
- H(+) [hydron]: CHEBI:15378; formula H, charge 1; SMILES [H+]
Reaction SMILES (left to right): CC(C)(O)C#N.O=C1C=CN([C@@H]2O[C@H](COP(=O)([O-])OP(=O)([O-])O[C@H]3O[C@H](CO)[C@@H](O)[C@H](O)[C@H]3O)[C@@H](O)[C@H]2O)C(=O)N1>>CC(C)(C#N)O[C@@H]1O[C@H](CO)[C@@H](O)[C@H](O)[C@H]1O.O=C1C=CN([C@@H]2O[C@H](COP(=O)([O-])OP(=O)([O-])[O-])[C@@H](O)[C@H]2O)C(=O)N1.[H+]
Status: approved, chemically balanced.

Enzymes curated in Swiss-Prot (2 proteins, 1 organisms):
- Manihot esculenta (Cassava) (Jatropha manihot): UGT85K4 (G3FIN8; experimental; PMID:21736650); UGT85K5 (G3FIN9; experimental; PMID:21736650)

Literature: PMID:21736650, PMID:5417265

Enzyme classification: EC 2.4.1.63, linamarin synthase
Gene Ontology function: GO:0050057 linamarin synthase activity
Cross-references: MetaCyc LINAMARIN-SYNTHASE-RXN; KEGG R03625
Rhea entry RHEA:20009.
